Organism: Mus musculus
Source: TRRUST v2
Content: regulatory links found by sentence-based text mining and checked by hand

Activated targets (5):
- Lama1 (laminin, alpha 1): PMID 15220343
- Cer1 (cerberus 1, DAN family BMP antagonist): PMID 24585688
- Nepn (nephrocan): PMID 25209250
- Foxa2 (forkhead box A2): PMID 23033340
- Foxj1 (forkhead box J1): PMID 16574095

Repressed targets (4):
- Ccnd1 (cyclin D1): PMID 21957254, 19479035
- Sftpc (surfactant associated protein C): PMID 16574095
- Macc1 (metastasis associated in colon cancer 1): PMID 24407731
- Ctnnb1 (catenin beta 1): PMID 21957254

Targets reported both ways (1):
- Lef1 (lymphoid enhancer binding factor 1): PMID 20802155

Targets, direction not stated (1):
- Mbp (myelin basic protein): PMID 16988043

Transcription factor: Sox17 (SRY (sex determining region Y)-box 17)
